MNXR131355: Sink needed to allow oxamate to leave system

Reaction: oxamate [side 1] = oxamate [side 2]
Mass and charge balanced. Transport between compartments.
Compounds:
- oxamate (MNXM3329; chebi:58363), C2H2NO3, charge -1, SMILES NC(=O)C(=O)[O-]

The same reaction in each source database:
- BiGG DM_oxam_c (Sink needed to allow oxamate to leave system): Oxamate [model boundary] = Oxamate [cytosol]
- SABIO-RK 12467: Oxamate [inside] <=> Oxamate [outside]
